Probable Xaa-Pro aminopeptidase P (gene AMPP, UniProt C1GEY4, HMDBP14103); also called AMPP, Aminopeptidase P, Aminoacylproline aminopeptidase, Prolidase

Organism: Paracoccidioides brasiliensis
EC: 3.4.11.9
Specific function: Catalyzes the removal of a penultimate prolyl residue from the N-termini of peptides.
Domains: Peptidase_M24 (PF00557), Creatinase_N (PF01321), Peptidase_M24_C (PF16188)

Associated metabolites
Prolyl; Tripeptide

Gene Ontology
Molecular function: metal ion binding; metalloaminopeptidase activity

References
PMID 22046142